CBF5 (SGD:S000004165)
GO-CAM causal activity model. Organism: Saccharomyces cerevisiae S288C.

Annotated activities:
- CBF5 has mRNA binding [PMID 23222640]
- CBF5 acts in box H/ACA sno(s)RNA 3'-end processing [PMID 15964797]
- CBF5 acts in mRNA pseudouridine synthesis [PMID 25219674]
- CBF5 acts in snRNA pseudouridine synthesis [PMID 15962000]
- CBF5 acts in rRNA processing [PMID 9472021]
- CBF5 acts in rRNA pseudouridine synthesis [PMID 9472021]
- CBF5 has pseudouridine synthase activity [PMID 8710514]
Other statements:
- CBF5 (contributes to pseudouridine synthase activity) [PMID 15962000]
- CBF5 (part of 90S preribosome) [PMID 12150911]
- CBF5 (part of box H/ACA snoRNP complex) [PMID 9472021]